Curated chemical-gene interactions, Comparative Toxicogenomics Database
Organism: Danio rerio

The compound results in decreased activity of protein:
- smpd2a (PMID 15741222)

Interactions in context:
- the compound inhibits the reaction [Thalidomide results in decreased expression of KDR mRNA] (PMID 15741222)
- the compound inhibits the reaction [Thalidomide results in decreased expression of NRP1 mRNA] (PMID 15741222)

Compound: sphingosine 1-phosphate (MeSH C060506)
